12,13-epoxy-trichothec-9-en-4beta-ol (cpd33018) in ModelSEED biochemistry

formula C15H22O3, charge 0, mass 250.337; SMILES CC1=C[C@H]2O[C@@H]3C[C@@H](O)[C@](C)(C34CO4)[C@@]2(C)CC1; InChIKey XSUVNTHNQMGPIL-PYMBJFBLSA-N

Synonyms: roridin C; trichodermol

MetaCyc CPD-18429

Formed in:
- O2 + Reduced flavin + 12,13-epoxytrichothec-9-ene <=> H2O + H+ + Flavin + 12,13-epoxy-trichothec-9-en-4beta-ol (rxn41721)
Consumed in:
- Acetyl-CoA + 12,13-epoxy-trichothec-9-en-4beta-ol <=> CoA + 12,13-epoxytrichothec-9-en-4-ol acetate (rxn43951)
- 12,13-epoxy-trichothec-9-en-4beta-ol + 2,4,6 octatrienedioyl-CoA <=> CoA + harzianum A (rxn45733)